Pathway figure: Metabolic features of innate lymphoid cells
Paper: Metabolic features of innate lymphoid cells. Huiyang Yu, et al. J Exp Med. 2022 Nov 7;219(11):e20221140. PMC9617479, F2
Text mining of the figure suggests these Homo sapiens genes: ACLY, MYC, MTOR, ACAT1

Caption: Comparison of cellular metabolism and regulators in NK cells and CD8+T cells. Glycolysis and mTOR signaling are key to CD8+ cytotoxic T cell polarization and NK cell activation. The transcription factor Myc is regulated by mTOR signaling and plays an important role in both CD8+ T cells and NK cells. In CD8+ T cells, Myc controls glutaminolysis and links glutaminolysis with biosynthetic pathways, while in NK cells, the expression of Myc in murine NK cells is regulated by glutamine availability instead of glutaminolysis. Different from anaplerosis, in NK cells, glutamine does not supply TCA cycle and glutaminolysis does not sustain OXPHOS. In addition, NK cells and CD8+ T cells differ in their utilization of pyruvate. Pyruvate produced by glycolysis in NK cells directs metabolism into the CMS rather than the TCA cycle. SREBP expression in CD8+ cytotoxic T cells promotes lipid homeostasis during cellular expansion and enhances their glycolytic metabolism. In contrast, in NK cells, SREBP promotes CMS to control the level of glycolysis and OXPHOS. Thus, SREBP is now considered to be an important metabolic regulator of the glycolysis pathway in NK cells independent of its traditional role in lipid synthesis. ACAT1, a key cholesterol esterification enzyme, is essential for TCR engagement of CD8+ cytotoxic T cells, but whether ACAT1 plays a role in NK cell function remains unknown. PPARs, master regulators of lipid metabolism, play multiple roles in CD8+ T cell and NK cell metabolism. PPARs agonist could induce FAO in CD8+ T cells which enhances anti-tumor immunity and facilitates anti–PD-1 immunotherapy. In contrast, in obesity, PPAR-α/δ agonists leads to lipid accumulation in NK cells, impairing mTOR signaling, NK cell metabolism, and function. However, reduced NK cell function in B lymphoma caused by increased lipid metabolism could be partially restored by activating PPAR-γ. Furthermore, etomoxir (an inhibitor of FAO, blocking carnitine palmitoyltransferase 1, CPT I) does not affect ATP production in activated NK cells indicating that OXPHOS may not be predominantly fuelled by FAO ().
